Pathway figure: Identification, Characteristics and Function of Phosphoglucomutase (PGM) in the Agar Biosynthesis and Carbon Flux in the Agarophyte Gracilariopsis lemaneiformis (Rhodophyta)
Paper: Identification, Characteristics and Function of Phosphoglucomutase (PGM) in the Agar Biosynthesis and Carbon Flux in the Agarophyte Gracilariopsis lemaneiformis (Rhodophyta). Qionglin Chen, et al. Mar Drugs. 2022 Jul;20(7):442. PMC9319447, F7

Caption: A possible carbon flux in Gracilariopsis lemaneiformis. EMP, Embden–Meyerhof–Parnas pathway; TCA cycle, tricarboxylic acid cycle; ER, endoplasmic reticulum; GAP, glyceraldehyde 3-phosphate; G6P, glucose 6-phosphate; G1P, glucose-1-phosphate; F-1, 6-2P, fructose-1, 6-bisphosphate.
